C1a-C2a:*-*:C2c-C2c; C2b-C1y:*-O2x:C1b+C2c-C1x+C2c; O1a-O2x:*-C1y:C8y-C8y
KEGG reaction class RC02070 (atom-type changes at the reaction centre, the different atoms and the matched atoms)

Substrate-product pairs:
- Glyceocarpin / Glyceollin III

Reactions:
- Glyceocarpin + [Reduced NADPH---hemoprotein reductase] + Oxygen <=> Glyceollin III + [Oxidized NADPH---hemoprotein reductase] + 2 H2O (R07196)

Pathways:
- Isoflavonoid biosynthesis (rn00943)
